Organism: Xanthomonas campestris pv. campestris (strain ATCC 33913 / DSM 3586 / NCPPB 528 / LMG 568 / P 25)

Member: 3-demethoxyubiquinol 3-hydroxylase, gene coq7 (XCC0475), UniProt Q8PD67, EC 1.14.99.60
  a 5-methoxy-2-methyl-3-(all-trans-polyprenyl)benzene-1,4-diol + AH2 + O2 = a 3-demethylubiquinol + A + H2O [RHEA:50908]
  Cofactors: Fe cation
  Location: Cell membrane; Peripheral membrane protein
  Function: Catalyzes the hydroxylation of 2-nonaprenyl-3-methyl-6-methoxy-1,4-benzoquinol during ubiquinone biosynthesis.
  Evidence for the pathway: by sequence model
Member: 4-hydroxybenzoate octaprenyltransferase, gene ubiA (XCC0390), UniProt Q8PDE8, EC 2.5.1.39
  all-trans-octaprenyl diphosphate + 4-hydroxybenzoate = 4-hydroxy-3-(all-trans-octaprenyl)benzoate + diphosphate [RHEA:27782]
  Cofactors: Mg(2+)
  Location: Cell inner membrane; Multi-pass membrane protein
  Evidence for the pathway: by sequence model
Member: Ubiquinone/menaquinone biosynthesis C-methyltransferase UbiE, gene ubiE (XCC3488), UniProt Q8P558, EC 2.1.1.163, 2.1.1.201
  a 2-demethylmenaquinol + S-adenosyl-L-methionine = a menaquinol + S-adenosyl-L-homocysteine + H(+) [RHEA:42640]
  a 2-methoxy-6-(all-trans-polyprenyl)benzene-1,4-diol + S-adenosyl-L-methionine = a 5-methoxy-2-methyl-3-(all-trans-polyprenyl)benzene-1,4-diol + S-adenosyl-L-homocysteine + H(+) [RHEA:28286]
  Function: Methyltransferase required for the conversion of demethylmenaquinol (DMKH2) to menaquinol (MKH2) and the conversion of 2-polyprenyl-6-methoxy-1,4-benzoquinol (DDMQH2) to 2-polyprenyl-3-methyl-6-methoxy-1,4-benzoquinol (DMQH2).
  Evidence for the pathway: by sequence model
Member: Ubiquinone biosynthesis O-methyltransferase, gene ubiG (XCC2269), UniProt Q8P8H2, EC 2.1.1.222, 2.1.1.64
  a 3-demethylubiquinol + S-adenosyl-L-methionine = a ubiquinol + S-adenosyl-L-homocysteine + H(+) [RHEA:44380]
  a 3-(all-trans-polyprenyl)benzene-1,2-diol + S-adenosyl-L-methionine = a 2-methoxy-6-(all-trans-polyprenyl)phenol + S-adenosyl-L-homocysteine + H(+) [RHEA:31411]
  Function: O-methyltransferase that catalyzes the 2 O-methylation steps in the ubiquinone biosynthetic pathway.
  Evidence for the pathway: by sequence model
Regulator: Probable protein kinase UbiB, gene ubiB (XCC0224), UniProt Q8PDW1, EC 2.7.-.-
  Location: Cell inner membrane; Multi-pass membrane protein
  Function: Is probably a protein kinase regulator of UbiI activity which is involved in aerobic coenzyme Q (ubiquinone) biosynthesis.

Pathway: ubiquinone biosynthesis (cofactor biosynthesis) in Xanthomonas campestris pv. campestris (strain ATCC 33913 / DSM 3586 / NCPPB 528 / LMG 568 / P 25).
